Reaction: Ceramide (homo sapiens) + phosphatidylcholine(1+) = Diacylglycerol (homo sapiens) + Sm (D18:1/18:1), Sphingomyelin
Not balanced or not checked.
Compounds:
- Ceramide (homo sapiens) (MNXM1103817; biggM:crm_hs), C19H36NO3*, charge 0, SMILES [*]C(=O)N[C@@H](CO)[C@H](O)/C=C/CCCCCCCCCCCCC
- phosphatidylcholine(1+) (MNXM726687; chebi:49183), C10H19NO8P*2, charge 1, SMILES [*]C(=O)OCC(COP(=O)(O)OCC[N+](C)(C)C)OC([*])=O
- Diacylglycerol (homo sapiens) (MNXM738565; biggM:dag_hs), C47H68O5, charge 0, SMILES CCC=CC/C=C\C/C=C\C/C=C\C/C=C\CC=CCCC(=O)OC[C@H](CO)OC(=O)CC/C=C\C/C=C\C/C=C\C/C=C\C/C=C\C/C=C\CC
- Sm (D18:1/18:1), Sphingomyelin (MNXM744892; biggM:sphmyln181181_hs), C41H82N2O6P, charge 1, SMILES CCCCCCCC/C=C/CCCCCCCC(=O)NC(COP(=O)(O)OCC[N+](C)(C)C)C(O)/C=C/CCCCCCCCCCCCC

The same reaction in each source database:
- BiGG: Diacylglycerol (homo sapiens) + Sm (D18:1/18:1), Sphingomyelin = Ceramide (homo sapiens) + Phosphatidylcholine (homo sapiens)

Names: Sphingomyelin Synthase, Formation of Sm (D18:1/18:1)

Source identifiers: BiGG SMS7
MetaNetX MNXR162703
